# LexA regulon

Organism: Vibrio splendidus LGP32
Source: RegPrecise 3
Regulator type: Transcription factor
Regulation mode: repressor
Size: 19 genes in 16 operons
Method: comparative genomics reconstruction; positions are relative to the first gene's start codon

Regulated operons:
- yebG. Site: AACTGTATAAAAAGCCAGTG at -48 (score 5.6). Genes: yebG (VS_0670): SOS regulon DNA damage-inducible protein.
- topB. Site: AACTGTATAAACAACCAGTT at -85 (score 6). Genes: topB (VS_0940): DNA topoisomerase III (EC 5.99.1.2).
- recA. Site: CACTGTATGAATCAACAGTA at -94 (score 5.4). Genes: recA (VS_2596): Recombinase A.
- lexA. Sites: TACTGGATATACTCACAGTC at -45 (score 5.2); AACTGTATAAAAAGACAGGT at -25 (score 5.6). Genes: lexA (VS_3006): SOS-response repressor and protease LexA (EC 3.4.21.88).
- recN. Sites: TACTGTATAAAGAAACAGTA at -68 (score 6); TACTGGGCTTATATACAGTG at -46 (score 5.2). Genes: recN (VS_0646): DNA repair protein RecN.
- VC1191. Site: TACTGTATACACATACAGCA at 78 (score 5.6). Genes: VC1191 (VS_1206): Superfamily II DNA and RNA helicase.
- uvrB. Site: ACCTGATTAAAAAAACAGTA at -35 (score 5). Genes: uvrB (VS_0980): Excinuclease ABC subunit B.
- imuA-imuB-dnaE2. Site: TACTGTATAAATATACAGGT at -28 (score 6.1). Genes: imuA (VS_1042): Predicted RecA/RadA recombinase; imuB (VS_1041): DNA polymerase-like protein PA0670; dnaE2 (VS_1040): DNA polymerase III alpha subunit (EC 2.7.7.7).
- intIA. Site: TCATGTACATATAACCAGTT at -29 (score 5.2). Genes: intIA (VS_1890): Integron integrase IntI4.
- recG. Site: GCCTGTACAAAAATCCAGTA at -52 (score 5.2). Genes: recG (VS_0158): ATP-dependent DNA helicase RecG (EC 3.6.1.-).
- mutH. Site: CCCTGTTTATTTATCCACTA at -115 (score 4.9). Genes: mutH (VS_0522): DNA mismatch repair endonuclease MutH.
- dinB. Site: TACTGTTTATAAATACAGTT at -41 (score 5.9). Genes: dinB (VS_0702): DNA polymerase IV (EC 2.7.7.7).
- rmuC. Site: AACTGGACATTTATCCAGTA at -68 (score 5.7). Genes: rmuC (VS_0097): DNA recombination protein RmuC.
- ruvA-ruvB. Site: AACTGGATAAGTATCCAGTT at -67 (score 5.6). Genes: ruvA (VS_1107): Holliday junction DNA helicase RuvA; ruvB (VS_1108): Holliday junction DNA helicase RuvB.
- uvrA. Site: TACTGTTTTTTTATCCAGTA at -84 (score 5.7). Genes: uvrA (VS_0320): Excinuclease ABC subunit A.
- uvrD. Site: TTATGTATAAATACCCAGTA at -33 (score 5.2). Genes: uvrD (VS_3084): ATP-dependent DNA helicase II.

Biological process: SOS response
Effector: DNA damage
Regulator family: LexA
Regulator locus tag: VS_3006
Regulog: LexA - Vibrionales
